# S-Methyl GSH
KEGG compound C11347
Also called: S-Methylglutathione

## Properties
* Formula: C11H19N3O6S
* Exact mass: 321.0995
* Mol weight: 321.35

## Cross-references
* CAS: 2922-56-7
* PubChem: 13522
* ChEBI: 141472
* PDB-CCD: GSM[PDBj]
* NIKKAJI: J373.673C
